UMP biosynthesis via salvage pathway in Vibrio cholerae serotype O1 (strain ATCC 39315 / El Tor Inaba N16961)

Class: Pyrimidine metabolism

Sub-pathway: UMP from uracil
Step 1 of 1: Uracil phosphoribosyltransferase, gene upp (VC_2225), UniProt Q9KPY7, EC 2.4.2.9
  UMP + diphosphate = 5-phospho-alpha-D-ribose 1-diphosphate + uracil [RHEA:13017]
  Cofactors: Mg(2+)
  Regulation: Allosterically activated by GTP.
  Function: Catalyzes the conversion of uracil and 5-phospho-alpha-D-ribose 1-diphosphate (PRPP) to UMP and diphosphate.
  Evidence for the pathway: by sequence model

Sub-pathway: UMP from uridine
Step 1 of 1: Uridine kinase, gene udk (VC_1038), UniProt Q9KT67, EC 2.7.1.48
  uridine + ATP = UMP + ADP + H(+) [RHEA:16825]
  cytidine + ATP = CMP + ADP + H(+) [RHEA:24674]
  Location: Cytoplasm
  Evidence for the pathway: by sequence model
